Network of differentially expressed genes in HMGA1 transgenics at 2 months (nonparametric CAM approach)
HMGA1 drives stem cell, inflammatory pathway, and cell cycle progression genes during lymphoid tumorigenesis. Andrew Schuldenfrei, et al. BMC Genomics. 2011;12:549-549. PMC3245506, F1

Network of differentially expressed genes in HMGA1 transgenics at 2 months (nonparametric CAM approach). IPA was performed on microarray data comparing transgenic to control lymphoid cells from mice. Using 113 differentially expressed genes as the focus gene set identified by nonparametric analysis, the highest-scoring network was Cell-To-Cell Signaling and Interaction, Hematological System Development and Function, and Inflammatory Response (score = 50). Red nodes indicate up-regulation; green nodes indicate down-regulation. Arrows and lines denote interactions between specific genes within the network. A, activation; E, expression regulation; I, inhibition; L, proteolysis; LO, localization; M, biochemical modification; MB, membership of a group or complex; P, phosphorylation; PD, protein-DNA interaction; PP, protein-protein interaction; PR, protein-RNA interaction; RB, regulation of binding; RE, reaction; T, transcription; TR, translocation.

Possible Homo sapiens genes, matched automatically to the figure's text: CDC73, ST8SIA1, CST7, EOMES, PRKCH, HMGA1, PRTN3, RB1, CD244, ELANE, SERPINB1, GZMA, CTSG, NCR1, DDX6, MB, BCL6, MPO, EBF1
